Dihydrotestosterone
Coturnix japonica, Comparative Toxicogenomics Database, MeSH D013196

Interactions in context:
- Dihydrotestosterone inhibits the reaction [Estradiol binds to ESR1 protein] (PMID 19022364)
